Organism: Mycobacterium tuberculosis (strain ATCC 25177 / H37Ra)

Member: Coproporphyrin III ferrochelatase, gene cpfC (MRA_1495), UniProt A5U2I9, EC 4.99.1.9
  coproporphyrin III + Fe(2+) => Fe-coproporphyrin III + 2 H(+) [RHEA:49572]
  Location: Cytoplasm
  Function: Involved in coproporphyrin-dependent heme b biosynthesis. Catalyzes the insertion of ferrous iron into coproporphyrin III to form Fe-coproporphyrin III.
  Evidence for the pathway: by sequence model

Pathway: protoheme biosynthesis (porphyrin-containing compound metabolism) in Mycobacterium tuberculosis (strain ATCC 25177 / H37Ra).
